SBML model, repository biomodels-net/path2models: Long-term potentiation

Organism: Homo sapiens
Annotated as: KEGG hsa04720, GO:0048169

Model of “Long-term potentiation” in “Homo sapiens (human)”
Hippocampal long-term potentiation (LTP), a long-lasting increase in synaptic efficacy, is the molecular basis for learning and memory. Tetanic stimulation of afferents in the CA1 region of the hippocampus induces glutamate release and activation of glutamate receptors in dendritic spines. A large increase in [Ca2+]i resulting from influx through NMDA receptors leads to constitutive activation of CaM kinase II (CaM KII) . Constitutively active CaM kinase II phosphorylates AMPA receptors, resulting in potentiation of the ionic conductance of AMPA receptors. Early-phase LTP (E-LTP) expression is due, in part, to this phosphorylation of the AMPA receptor. It is hypothesized that postsynaptic Ca2+ increases generated through NMDA receptors activate several signal transduction pathways including the Erk/MAP kinase and cAMP regulatory pathways. The convergence of these pathways at the level of the CREB/CRE transcriptional pathway may increase expression of a family of genes required for late-phase LTP (L-LTP).
Original Entry
KGML comment: “Creation date: May 16, 2011 18:51:20 +0900 (GMT+09:00)”
KGML version was: 0.71

Compartments: Long-term potentiation (size 1)

Species
- PRKC: symbol qual_PRKC; KEGG hsa:5578; KEGG hsa:5579; KEGG hsa:5582; GeneID 5578; GeneID 5579; GeneID 5582; OMIM:176960; OMIM:176970. Original Kegg Entry Description for “PRKCA, AAG6, MGC129900, MGC129901, PKC-alpha, PKCA, PRKACA”: protein kinase C, alpha Description for “PRKCB, MGC41878, PKC-beta, PKCB, PRKCB1, PRKCB2”: protein kinase C, beta Description for “PRKCG, MGC57564, PKC-gamma, PKCC, PKCG, SCA14”: protein kinase C, gamma (EC:2.7.11.13)
- Mg2+: symbol qual_Mg2; KEGG C00305; CHEBI:18420. Original Kegg Entry Magnesium ion All given names: Magnesium cation Mg2+ Magnesium(2+) Magnesium ion Formula: Mg
- CAMK4: symbol qual_CAMK4; KEGG hsa:814; GeneID 814; OMIM:114080; Ensembl ENSG00000152495; UniProt Q16566 CAMK4; hgnc HGNC:1464; EC 2.7.11.17. Original Kegg Entry Description for “CAMK4, CaMK_IV, CaMK-GR, IV, MGC36771, caMK”: calcium/calmodulin-dependent protein kinase IV (EC:2.7.11.17)
- EP300: symbol qual_EP300; KEGG hsa:1387; KEGG hsa:2033; GeneID 1387; GeneID 2033; OMIM:600140; OMIM:602700; Ensembl ENSG00000005339; Ensembl ENSG00000100393. Original Kegg Entry Description for “CREBBP, CBP, KAT3A, RSTS”: CREB binding protein (EC:2.3.1.48) Description for “EP300, KAT3B, RSTS2, p300”: E1A binding protein p300
- Ca2+: symbol qual_Ca2; KEGG C00076; CHEBI:29108. Original Kegg Entry Calcium ion All given names: Calcium cation Ca2+ Calcium(2+) Calcium ion Formula: Ca
- Ins(1,4,5)P3: symbol qual_Ins145P3; KEGG C01245; CHEBI:16595. Original Kegg Entry Ins(1,4,5)P3 All given names: D-myo-Inositol 1,4,5-trisphosphate 1D-myo-Inositol 1,4,5-trisphosphate Inositol 1,4,5-trisphosphate Ins(1,4,5)P3 Formula: C6H15O15P3
- Na+: symbol qual_Na; KEGG C01330; CHEBI:29101. Original Kegg Entry Sodium ion All given names: Sodium cation Na+ Sodium(1+) Sodium ion Formula: Na
- Diglyceride: symbol qual_Diglyceride; KEGG C00165; CHEBI:18035. Original Kegg Entry Diglyceride All given names: Diacylglycerol Diglyceride Formula: C5H6O5R2
- cAMP: symbol qual_cAMP; KEGG C00575; CHEBI:17489. Original Kegg Entry cAMP All given names: 3',5'-Cyclic AMP Cyclic adenylic acid Cyclic AMP Adenosine 3',5'-phosphate Adenosine 3',5'-cyclic phosphate cAMP Formula: C10H12N5O6P
- CAMK2: symbol qual_CAMK2; KEGG hsa:815; KEGG hsa:816; KEGG hsa:817; KEGG hsa:818; GeneID 815; GeneID 816; GeneID 817; GeneID 818. Original Kegg Entry Description for “CAMK2A, CAMKA, KIAA0968”: calcium/calmodulin-dependent protein kinase II alpha (EC:2.7.11.17) Description for “CAMK2B, CAM2, CAMK2, CAMKB, MGC29528”: calcium/calmodulin-dependent protein kinase II beta Description for “CAMK2D, CAMKD, DKFZp686G23119, DKFZp686I2288, MGC44911”: calcium/calmodulin-dependent protein kinase II delta (EC:2.7.11.17) Description for “CAMK2G, CAMK, CAMK-II, CAMKG, FLJ16043, MGC26678”: calcium/calmodulin-dependent protein kinase II gamma (EC:2.7.11.17)
- Glutamate: symbol qual_Glutamate; KEGG C00025; CHEBI:16015. Original Kegg Entry Glutamate All given names: L-Glutamate L-Glutamic acid L-Glutaminic acid Glutamate Formula: C5H9NO4
- CHP2: symbol qual_CHP2; KEGG hsa:11261; KEGG hsa:5530; KEGG hsa:5532; KEGG hsa:5533; KEGG hsa:5534; KEGG hsa:5535; KEGG hsa:63928; GeneID 11261. Original Kegg Entry Description for “CHP, SLC9A1BP”: calcium binding protein P22 Description for “PPP3CA, CALN, CALNA, CALNA1, CCN1, CNA1, PPP2B”: protein phosphatase 3, catalytic subunit, alpha isozyme (EC:3.1.3.16) Description for “PPP3CB, CALNA2, CALNB, CNA2, PP2Bbeta”: protein phosphatase 3, catalytic subunit, beta isozyme (EC:3.1.3.16) Description for “PPP3CC, CALNA3, CNA3, PP2Bgamma”: protein phosphatase 3, catalytic subunit, gamma isozyme (EC:3.1.3.16) Description for “PPP3R1, CALNB1, CNB, CNB1”: protein phosphatase 3, regulatory subunit B, alpha (EC:3.1.3.16) Description for “PPP3R2, P
- CALM: symbol qual_CALM; KEGG hsa:163688; KEGG hsa:51806; KEGG hsa:801; KEGG hsa:805; KEGG hsa:808; KEGG hsa:810; GeneID 163688; GeneID 51806. Original Kegg Entry Description for “CALML6, CAGLP”: calmodulin-like 6 Description for “CALML5, CLSP”: calmodulin-like 5 Description for “CALM1, CALM2, CALM3, CALML2, CAMI, DD132, PHKD, caM”: calmodulin 1 (phosphorylase kinase, delta) (EC:2.7.11.19) Description for “CALM2, CALM1, CALM3, CAMII, FLJ99410, PHKD, PHKD2”: calmodulin 2 (phosphorylase kinase, delta) (EC:2.7.11.19) Description for “CALM3, CALM1, CALM2, PHKD, PHKD3”: calmodulin 3 (phosphorylase kinase, delta) (EC:2.7.11.19) Description for “CALML3, CLP”: calmodulin-like 3
- RPS6KA: symbol qual_RPS6KA; KEGG hsa:27330; KEGG hsa:6195; KEGG hsa:6196; KEGG hsa:6197; GeneID 27330; GeneID 6195; GeneID 6196; GeneID 6197. Original Kegg Entry Description for “RPS6KA6, PP90RSK4, RSK4”: ribosomal protein S6 kinase, 90kDa, polypeptide 6 (EC:2.7.11.1) Description for “RPS6KA1, HU-1, MAPKAPK1A, RSK, RSK1”: ribosomal protein S6 kinase, 90kDa, polypeptide 1 (EC:2.7.11.1) Description for “RPS6KA2, HU-2, MAPKAPK1C, RSK, RSK3, S6K-alpha, S6K-alpha2, p90-RSK3, pp90RSK3”: ribosomal protein S6 kinase, 90kDa, polypeptide 2 (EC:2.7.11.1) Description for “RPS6KA3, CLS, HU-3, ISPK-1, MAPKAPK1B, MRX19, RSK, RSK2, S6K-alpha3, p90-RSK2, pp90RSK2”: ribosomal protein S6 kinase, 90kDa, polypeptide 3 (EC:2.7.11.1)
- ATF4: symbol qual_ATF4; KEGG hsa:468; GeneID 468; OMIM:604064; Ensembl ENSG00000128272; UniProt P18848 ATF4; UniProt Q96AQ3 ATF4; hgnc HGNC:786. Original Kegg Entry Description for “ATF4, CREB-2, CREB2, TAXREB67, TXREB”: activating transcription factor 4 (tax-responsive enhancer element B67)
- GRIN: symbol qual_GRIN; KEGG hsa:2902; KEGG hsa:2903; KEGG hsa:2904; KEGG hsa:2905; KEGG hsa:2906; GeneID 2902; GeneID 2903; GeneID 2904. Original Kegg Entry Description for “GRIN1, MRD8, NMDA1, NMDAR1, NR1”: glutamate receptor, ionotropic, N-methyl D-aspartate 1 Description for “GRIN2A, EPND, NMDAR2A, NR2A”: glutamate receptor, ionotropic, N-methyl D-aspartate 2A Description for “GRIN2B, MGC142178, MGC142180, MRD6, NMDAR2B, NR2B, hNR3”: glutamate receptor, ionotropic, N-methyl D-aspartate 2B Description for “GRIN2C, NMDAR2C, NR2C”: glutamate receptor, ionotropic, N-methyl D-aspartate 2C Description for “GRIN2D, EB11, NMDAR2D, NR2D”: glutamate receptor, ionotropic, N-methyl D-aspartate 2D
- PRK: symbol qual_PRK; KEGG hsa:5566; KEGG hsa:5567; KEGG hsa:5568; KEGG hsa:5613; GeneID 5566; GeneID 5567; GeneID 5568; GeneID 5613. Original Kegg Entry Description for “PRKACA, MGC102831, MGC48865, PKACA”: protein kinase, cAMP-dependent, catalytic, alpha (EC:2.7.11.11) Description for “PRKACB, DKFZp781I2452, MGC41879, MGC9320, PKACB”: protein kinase, cAMP-dependent, catalytic, beta (EC:2.7.11.11) Description for “PRKACG, KAPG, PKACg”: protein kinase, cAMP-dependent, catalytic, gamma (EC:2.7.11.11) Description for “PRKX, PKX1”: protein kinase, X-linked (EC:2.7.11.1)
- CACNA1C: symbol qual_CACNA1C; KEGG hsa:775; GeneID 775; OMIM:114205; Ensembl ENSG00000151067; UniProt Q13936 CACNA1C; UniProt E9PDJ1; UniProt E9PDJ0 CACNA1C; hgnc HGNC:1390. Original Kegg Entry Description for “CACNA1C, CACH2, CACN2, CACNL1A1, CCHL1A1, CaV1.2, MGC120730, TS”: calcium channel, voltage-dependent, L type, alpha 1C subunit
- PPP1: symbol qual_PPP1; KEGG hsa:4659; KEGG hsa:5499; KEGG hsa:5500; KEGG hsa:5501; GeneID 4659; GeneID 5499; GeneID 5500; GeneID 5501. Original Kegg Entry Description for “PPP1R12A, M130, MBS, MGC133042, MYPT1”: protein phosphatase 1, regulatory subunit 12A Description for “PPP1CA, MGC15877, MGC1674, PP-1A, PP1alpha, PPP1A”: protein phosphatase 1, catalytic subunit, alpha isozyme (EC:3.1.3.16) Description for “PPP1CB, MGC3672, PP-1B, PP1beta, PPP1CD”: protein phosphatase 1, catalytic subunit, beta isozyme (EC:3.1.3.16 3.1.3.53) Description for “PPP1CC, PP-1G, PPP1G”: protein phosphatase 1, catalytic subunit, gamma isozyme (EC:3.1.3.16)
- ADCY: symbol qual_ADCY; KEGG hsa:107; KEGG hsa:114; GeneID 107; GeneID 114; OMIM:103072; OMIM:103070; Ensembl ENSG00000164742; Ensembl ENSG00000155897. Original Kegg Entry Description for “ADCY1, AC1”: adenylate cyclase 1 (brain) (EC:4.6.1.1) Description for “ADCY8, AC8, ADCY3, HBAC1”: adenylate cyclase 8 (brain) (EC:4.6.1.1)
- GRIA: symbol qual_GRIA; KEGG hsa:2890; KEGG hsa:2891; GeneID 2890; GeneID 2891; OMIM:138248; OMIM:138247; Ensembl ENSG00000155511; Ensembl ENSG00000120251. Original Kegg Entry Description for “GRIA1, GLUH1, GLUR1, GLURA, GluA1, HBGR1, MGC133252”: glutamate receptor, ionotropic, AMPA 1 Description for “GRIA2, GLUR2, GLURB, GluA2, GluR-K2, HBGR2”: glutamate receptor, ionotropic, AMPA 2
- RAPGEF3: symbol qual_RAPGEF3; KEGG hsa:10411; GeneID 10411; OMIM:606057; Ensembl ENSG00000079337; UniProt Q99777; UniProt A8K2G5 RAPGEF3; hgnc HGNC:16629. Original Kegg Entry Description for “RAPGEF3, CAMP-GEFI, EPAC, EPAC1, HSU79275, MGC21410, bcm910”: Rap guanine nucleotide exchange factor (GEF) 3
- MAPK: symbol qual_MAPK; KEGG hsa:5594; KEGG hsa:5595; GeneID 5594; GeneID 5595; OMIM:176948; OMIM:601795; Ensembl ENSG00000100030; Ensembl ENSG00000102882. Original Kegg Entry Description for “MAPK1, ERK, ERK2, ERT1, MAPK2, P42MAPK, PRKM1, PRKM2, p38, p40, p41, p41mapk”: mitogen-activated protein kinase 1 Description for “MAPK3, ERK-1, ERK1, ERT2, HS44KDAP, HUMKER1A, MGC20180, P44ERK1, P44MAPK, PRKM3, p44-ERK1, p44-MAPK”: mitogen-activated protein kinase 3
- MAP2K: symbol qual_MAP2K; KEGG hsa:5604; KEGG hsa:5605; GeneID 5604; GeneID 5605; OMIM:176872; OMIM:601263; Ensembl ENSG00000169032; Ensembl ENSG00000126934. Original Kegg Entry Description for “MAP2K1, MAPKK1, MEK1, MKK1, PRKMK1”: mitogen-activated protein kinase kinase 1 (EC:2.7.12.2) Description for “MAP2K2, FLJ26075, MAPKK2, MEK2, MKK2, PRKMK2”: mitogen-activated protein kinase kinase 2 (EC:2.7.12.2)
- BRAF: symbol qual_BRAF; KEGG hsa:369; KEGG hsa:5894; KEGG hsa:673; GeneID 369; GeneID 5894; GeneID 673; OMIM:311010; OMIM:164760. Original Kegg Entry Description for “ARAF, A-RAF, ARAF1, PKS2, RAFA1”: v-raf murine sarcoma 3611 viral oncogene homolog (EC:2.7.11.1) Description for “RAF1, CRAF, NS5, Raf-1, c-Raf”: v-raf-1 murine leukemia viral oncogene homolog 1 Description for “BRAF, B-RAF1, BRAF1, FLJ95109, MGC126806, MGC138284, NS7, RAFB1”: v-raf murine sarcoma viral oncogene homolog B1 (EC:2.7.11.1)
- NRAS: symbol qual_NRAS; KEGG hsa:3265; KEGG hsa:3845; KEGG hsa:4893; GeneID 3265; GeneID 3845; GeneID 4893; OMIM:190020; OMIM:190070. Original Kegg Entry Description for “HRAS, C-BAS/HAS, C-H-RAS, C-HA-RAS1, CTLO, H-RASIDX, HAMSV, HRAS1, K-RAS, N-RAS, RASH1”: v-Ha-ras Harvey rat sarcoma viral oncogene homolog Description for “KRAS, C-K-RAS, K-RAS2A, K-RAS2B, K-RAS4A, K-RAS4B, KI-RAS, KRAS1, KRAS2, NS, NS3, RASK2”: v-Ki-ras2 Kirsten rat sarcoma viral oncogene homolog Description for “NRAS, ALPS4, N-ras, NRAS1, NS6”: neuroblastoma RAS viral (v-ras) oncogene homolog
- RAP1: symbol qual_RAP1; KEGG hsa:5906; KEGG hsa:5908; GeneID 5906; GeneID 5908; OMIM:179520; OMIM:179530; Ensembl ENSG00000116473; Ensembl ENSG00000127314. Original Kegg Entry Description for “RAP1A, KREV-1, KREV1, RAP1, SMGP21”: RAP1A, member of RAS oncogene family Description for “RAP1B, DKFZp586H0723, FLJ18601, K-REV, RAL1B”: RAP1B, member of RAS oncogene family
- PPP1R1A: symbol qual_PPP1R1A; KEGG hsa:5502; GeneID 5502; OMIM:613246; Ensembl ENSG00000135447; UniProt Q13522 PPP1R1A; hgnc HGNC:9286; EC 3.1.3.16. Original Kegg Entry Description for “PPP1R1A, I1, IPP1”: protein phosphatase 1, regulatory (inhibitor) subunit 1A (EC:3.1.3.16)
- GNAQ: symbol qual_GNAQ; KEGG hsa:2776; GeneID 2776; OMIM:600998; Ensembl ENSG00000156052; UniProt P50148 GNAQ; hgnc HGNC:4390. Original Kegg Entry Description for “GNAQ, G-ALPHA-q, GAQ”: guanine nucleotide binding protein (G protein), q polypeptide
- GRM: symbol qual_GRM; KEGG hsa:2911; KEGG hsa:2915; GeneID 2911; GeneID 2915; OMIM:604473; OMIM:604102; Ensembl ENSG00000152822; Ensembl ENSG00000168959. Original Kegg Entry Description for “GRM1, GPRC1A, GRM1A, MGLUR1, MGLUR1A, mGlu1”: glutamate receptor, metabotropic 1 Description for “GRM5, GPRC1E, MGLUR5, mGlu5”: glutamate receptor, metabotropic 5
- PLCB: symbol qual_PLCB; KEGG hsa:23236; KEGG hsa:5330; KEGG hsa:5331; KEGG hsa:5332; GeneID 23236; GeneID 5330; GeneID 5331; GeneID 5332. Original Kegg Entry Description for “PLCB1, EIEE12, FLJ45792, PI-PLC, PLC-154, PLC-I, PLC154, PLCB1A, PLCB1B”: phospholipase C, beta 1 (phosphoinositide-specific) (EC:3.1.4.11) Description for “PLCB2, FLJ38135”: phospholipase C, beta 2 (EC:3.1.4.11) Description for “PLCB3, FLJ37084”: phospholipase C, beta 3 (phosphatidylinositol-specific) (EC:3.1.4.11) Description for “PLCB4, FLJ16169, PI-PLC”: phospholipase C, beta 4 (EC:3.1.4.11)
- ITPR: symbol qual_ITPR; KEGG hsa:3708; KEGG hsa:3709; KEGG hsa:3710; GeneID 3708; GeneID 3709; GeneID 3710; OMIM:147265; OMIM:600144. Original Kegg Entry Description for “ITPR1, DKFZp313E1334, DKFZp313N1434, INSP3R1, IP3R, IP3R1, SCA15, SCA16”: inositol 1,4,5-trisphosphate receptor, type 1 Description for “ITPR2, IP3R2”: inositol 1,4,5-trisphosphate receptor, type 2 Description for “ITPR3, FLJ36205, IP3R, IP3R3”: inositol 1,4,5-trisphosphate receptor, type 3
- MAPK signaling pathway: symbol qual_MAPK_signaling_pathway; KEGG hsa04010. Original Kegg Entry MAPK signaling pathway - Homo sapiens (human)
- Calcium signaling pathway: symbol qual_Calcium_signaling_pathway; KEGG hsa04020; GO:0019722. Original Kegg Entry Calcium signaling pathway - Homo sapiens (human)
- Glutamatergic synapse: symbol qual_Glutamatergic_synapse; KEGG hsa04724; GO:0051966. Original Kegg Entry Glutamatergic synapse - Homo sapiens (human)

Logical rules
- PRK: 
   inputs: ADCY (regulates)
- RAPGEF3: 
   inputs: ADCY (regulates)
- CALM: 
   inputs: GRIN (regulates)
- CACNA1C: 
   inputs: CALM (regulates)
- PRKC: 
   inputs: PLCB (regulates)
- ITPR: 
   inputs: PLCB (regulates)
- ITPR: 
   inputs: CALM (regulates)
- RAP1: 
   inputs: PRK (activates)
- MAPK: 
   inputs: PRK (activates)
- RAP1: 
   inputs: RAPGEF3 (activates)
- CHP2: 
   inputs: CALM (activates)
- ADCY: 
   inputs: CALM (activates)
- CAMK2: 
   inputs: CALM (activates)
- BRAF: 
   inputs: RAP1 (activates)
- NRAS: 
   inputs: CALM (activates)
- BRAF: 
   inputs: NRAS (activates)
- MAP2K: 
   inputs: BRAF (activates)
- MAPK: 
   inputs: MAP2K (activates)
- RPS6KA: 
   inputs: MAPK (activates)
- CAMK4: 
   inputs: CALM (activates)
- GRM: 
   inputs: CAMK2 (activates)
- GNAQ: 
   inputs: GRM (activates)
- PLCB: 
   inputs: GNAQ (activates)
- GRIA: 
   inputs: PRK (activates)
- GRIA: 
   inputs: CAMK2 (activates)
- PPP1R1A: 
   inputs: PRK (activates)
- ATF4: 
   inputs: RPS6KA (activates)
- EP300: 
   inputs: CAMK4 (activates)
- PPP1: 
   inputs: PPP1R1A (inhibits)
- CAMK2: 
   inputs: PPP1 (inhibits)
- PPP1R1A: 
   inputs: CHP2 (inhibits)
- ATF4: 
   inputs: EP300 (regulates)
- GRIN: 
   inputs: GRIA (regulates)
- GRIN: 
   inputs: PRKC (regulates)
- MAPK: 
   inputs: CAMK2 (regulates)
- GRIA: 
   inputs: Glutamate (activates)
- GRIN: 
   inputs: Glutamate (activates)
- GRM: 
   inputs: Glutamate (activates)